MNXR162190: Phospholipase D (22:6(4Z,7Z,10Z,13Z,16Z,19Z)/18:0) (phosphatidylethanolamine)

Reaction: 1-4,7,10,13,16,19-docosahexaenoyl-2-octadecanoyl-sn-glycerol-3-phosphate + ethanolamine = Phosphatidylethanolamine(22:6(4Z,7Z,10Z,13Z,16Z,19Z)/18:0) + H2O
Not balanced or not checked.

The same reaction in each source database:
- BiGG PLDPE_DHA_STC_c (Phospholipase D (22:6(4Z,7Z,10Z,13Z,16Z,19Z)/18:0) (phosphatidylethanolamine)): Ethanolamine + H+ + 1-4,7,10,13,16,19-docosahexaenoyl-2-octadecanoyl-sn-glycerol-3-phosphate = H2O H2O + Phosphatidylethanolamine(22:6(4Z,7Z,10Z,13Z,16Z,19Z)/18:0)
